MNXR116684: N1-acetyl-N2-formyl-5-methoxykynuramine synthase

Reaction: melatonin (MNXM726720) + 2 H2O2 (MNXM732620) = N-gamma-Acetyl-N-2-Formyl-5-Methoxykynurenamine (MNXM730865) + 2 H2O (WATER)
Mass and charge balanced.
Compounds:
- melatonin (MNXM726720; chebi:16796), C13H16N2O2, charge 0, SMILES COC1=CC2=C(C=C1)NC=C2CCNC(C)=O
- H2O2 (MNXM732620; chebi:16240), H2O2, charge 0, SMILES [H]OO[H]
- N-gamma-Acetyl-N-2-Formyl-5-Methoxykynurenamine (MNXM730865; chebi:194285), C13H16N2O4, charge 0, SMILES COC1=CC(C(=O)CCNC(C)=O)=C(NC=O)C=C1
- H2O (WATER; mnx:WATER), H2O, charge 0, SMILES [H]O[H]

The same reaction in each source database:
- MetaCyc RXN-11071 (N1-acetyl-N2-formyl-5-methoxykynuramine synthase): melatonin + 2 hydrogen peroxide => N1-acetyl-N2-formyl-5-methoxykynuramine + 2 H2O
- ModelSEED rxn43948 (N1-acetyl-N2-formyl-5-methoxykynuramine synthase): 2 H2O2 + Melatonin = 2 H2O + Formyl-N-acetyl-5-methoxykynurenamine
